4-(5-benzo(1,3)dioxol-5-yl-4-pyridin-2-yl-1H-imidazol-2-yl)benzamide (part 88 of 119)
Homo sapiens, Comparative Toxicogenomics Database, MeSH C459179

- [NOG protein co-treated with p-Chloromercuribenzoic Acid co-treated with dorsomorphin co-treated with 4-(5-benzo(1,3)dioxol-5-yl-4-pyridin-2-yl-1H-imidazol-2-yl)benzamide] results in increased expression of TMEM144 mRNA (PMID 27188386)
- [NOG protein co-treated with p-Chloromercuribenzoic Acid co-treated with dorsomorphin co-treated with 4-(5-benzo(1,3)dioxol-5-yl-4-pyridin-2-yl-1H-imidazol-2-yl)benzamide] results in increased expression of TMEM268 mRNA (PMID 27188386)
- [NOG protein co-treated with p-Chloromercuribenzoic Acid co-treated with dorsomorphin co-treated with 4-(5-benzo(1,3)dioxol-5-yl-4-pyridin-2-yl-1H-imidazol-2-yl)benzamide] results in increased expression of TMEM30B mRNA (PMID 27188386)
- [NOG protein co-treated with p-Chloromercuribenzoic Acid co-treated with dorsomorphin co-treated with 4-(5-benzo(1,3)dioxol-5-yl-4-pyridin-2-yl-1H-imidazol-2-yl)benzamide] results in increased expression of TMEM37 mRNA (PMID 27188386)
- [NOG protein co-treated with p-Chloromercuribenzoic Acid co-treated with dorsomorphin co-treated with 4-(5-benzo(1,3)dioxol-5-yl-4-pyridin-2-yl-1H-imidazol-2-yl)benzamide] results in increased expression of TMT1B mRNA (PMID 27188386)
- [NOG protein co-treated with p-Chloromercuribenzoic Acid co-treated with dorsomorphin co-treated with 4-(5-benzo(1,3)dioxol-5-yl-4-pyridin-2-yl-1H-imidazol-2-yl)benzamide] results in increased expression of TNFRSF10D mRNA (PMID 27188386)
- [NOG protein co-treated with p-Chloromercuribenzoic Acid co-treated with dorsomorphin co-treated with 4-(5-benzo(1,3)dioxol-5-yl-4-pyridin-2-yl-1H-imidazol-2-yl)benzamide] results in increased expression of TNFSF9 mRNA (PMID 27188386)
- [NOG protein co-treated with p-Chloromercuribenzoic Acid co-treated with dorsomorphin co-treated with 4-(5-benzo(1,3)dioxol-5-yl-4-pyridin-2-yl-1H-imidazol-2-yl)benzamide] results in increased expression of TPD52L1 mRNA (PMID 27188386)
- [NOG protein co-treated with p-Chloromercuribenzoic Acid co-treated with dorsomorphin co-treated with 4-(5-benzo(1,3)dioxol-5-yl-4-pyridin-2-yl-1H-imidazol-2-yl)benzamide] results in increased expression of TPP1 mRNA (PMID 27188386)
- [NOG protein co-treated with p-Chloromercuribenzoic Acid co-treated with dorsomorphin co-treated with 4-(5-benzo(1,3)dioxol-5-yl-4-pyridin-2-yl-1H-imidazol-2-yl)benzamide] results in increased expression of TPTE2P6 mRNA (PMID 27188386)
- [NOG protein co-treated with p-Chloromercuribenzoic Acid co-treated with dorsomorphin co-treated with 4-(5-benzo(1,3)dioxol-5-yl-4-pyridin-2-yl-1H-imidazol-2-yl)benzamide] results in increased expression of TREX1 mRNA (PMID 27188386)
- [NOG protein co-treated with p-Chloromercuribenzoic Acid co-treated with dorsomorphin co-treated with 4-(5-benzo(1,3)dioxol-5-yl-4-pyridin-2-yl-1H-imidazol-2-yl)benzamide] results in increased expression of TRIB3 mRNA (PMID 27188386)
- [NOG protein co-treated with p-Chloromercuribenzoic Acid co-treated with dorsomorphin co-treated with 4-(5-benzo(1,3)dioxol-5-yl-4-pyridin-2-yl-1H-imidazol-2-yl)benzamide] results in increased expression of TRIM73 mRNA (PMID 27188386)
- [NOG protein co-treated with p-Chloromercuribenzoic Acid co-treated with dorsomorphin co-treated with 4-(5-benzo(1,3)dioxol-5-yl-4-pyridin-2-yl-1H-imidazol-2-yl)benzamide] results in increased expression of TRO mRNA (PMID 27188386)
- [NOG protein co-treated with p-Chloromercuribenzoic Acid co-treated with dorsomorphin co-treated with 4-(5-benzo(1,3)dioxol-5-yl-4-pyridin-2-yl-1H-imidazol-2-yl)benzamide] results in increased expression of TSGA10 mRNA (PMID 27188386)
- [NOG protein co-treated with p-Chloromercuribenzoic Acid co-treated with dorsomorphin co-treated with 4-(5-benzo(1,3)dioxol-5-yl-4-pyridin-2-yl-1H-imidazol-2-yl)benzamide] results in increased expression of TWIST1 mRNA (PMID 27188386)
- [NOG protein co-treated with p-Chloromercuribenzoic Acid co-treated with dorsomorphin co-treated with 4-(5-benzo(1,3)dioxol-5-yl-4-pyridin-2-yl-1H-imidazol-2-yl)benzamide] results in increased expression of TXNL1 mRNA (PMID 27188386)
- [NOG protein co-treated with p-Chloromercuribenzoic Acid co-treated with dorsomorphin co-treated with 4-(5-benzo(1,3)dioxol-5-yl-4-pyridin-2-yl-1H-imidazol-2-yl)benzamide] results in increased expression of TXNRD1 mRNA (PMID 27188386)
- [NOG protein co-treated with p-Chloromercuribenzoic Acid co-treated with dorsomorphin co-treated with 4-(5-benzo(1,3)dioxol-5-yl-4-pyridin-2-yl-1H-imidazol-2-yl)benzamide] results in increased expression of UCHL1 mRNA (PMID 27188386)
- [NOG protein co-treated with p-Chloromercuribenzoic Acid co-treated with dorsomorphin co-treated with 4-(5-benzo(1,3)dioxol-5-yl-4-pyridin-2-yl-1H-imidazol-2-yl)benzamide] results in increased expression of UNKL mRNA (PMID 27188386)
- [NOG protein co-treated with p-Chloromercuribenzoic Acid co-treated with dorsomorphin co-treated with 4-(5-benzo(1,3)dioxol-5-yl-4-pyridin-2-yl-1H-imidazol-2-yl)benzamide] results in increased expression of USP28 mRNA (PMID 27188386)
- [NOG protein co-treated with p-Chloromercuribenzoic Acid co-treated with dorsomorphin co-treated with 4-(5-benzo(1,3)dioxol-5-yl-4-pyridin-2-yl-1H-imidazol-2-yl)benzamide] results in increased expression of USP43 mRNA (PMID 27188386)
- [NOG protein co-treated with p-Chloromercuribenzoic Acid co-treated with dorsomorphin co-treated with 4-(5-benzo(1,3)dioxol-5-yl-4-pyridin-2-yl-1H-imidazol-2-yl)benzamide] results in increased expression of VEGFA mRNA (PMID 27188386)
- [NOG protein co-treated with p-Chloromercuribenzoic Acid co-treated with dorsomorphin co-treated with 4-(5-benzo(1,3)dioxol-5-yl-4-pyridin-2-yl-1H-imidazol-2-yl)benzamide] results in increased expression of VGF mRNA (PMID 27188386)
- [NOG protein co-treated with p-Chloromercuribenzoic Acid co-treated with dorsomorphin co-treated with 4-(5-benzo(1,3)dioxol-5-yl-4-pyridin-2-yl-1H-imidazol-2-yl)benzamide] results in increased expression of VGLL1 mRNA (PMID 27188386)
- [NOG protein co-treated with p-Chloromercuribenzoic Acid co-treated with dorsomorphin co-treated with 4-(5-benzo(1,3)dioxol-5-yl-4-pyridin-2-yl-1H-imidazol-2-yl)benzamide] results in increased expression of WNT6 mRNA (PMID 27188386)
- [NOG protein co-treated with p-Chloromercuribenzoic Acid co-treated with dorsomorphin co-treated with 4-(5-benzo(1,3)dioxol-5-yl-4-pyridin-2-yl-1H-imidazol-2-yl)benzamide] results in increased expression of WWTR1 mRNA (PMID 27188386)
- [NOG protein co-treated with p-Chloromercuribenzoic Acid co-treated with dorsomorphin co-treated with 4-(5-benzo(1,3)dioxol-5-yl-4-pyridin-2-yl-1H-imidazol-2-yl)benzamide] results in increased expression of XIST mRNA (PMID 27188386)
- [NOG protein co-treated with p-Chloromercuribenzoic Acid co-treated with dorsomorphin co-treated with 4-(5-benzo(1,3)dioxol-5-yl-4-pyridin-2-yl-1H-imidazol-2-yl)benzamide] results in increased expression of YARS1 mRNA (PMID 27188386)
- [NOG protein co-treated with p-Chloromercuribenzoic Acid co-treated with dorsomorphin co-treated with 4-(5-benzo(1,3)dioxol-5-yl-4-pyridin-2-yl-1H-imidazol-2-yl)benzamide] results in increased expression of ZDHHC13 mRNA (PMID 27188386)
- [NOG protein co-treated with p-Chloromercuribenzoic Acid co-treated with dorsomorphin co-treated with 4-(5-benzo(1,3)dioxol-5-yl-4-pyridin-2-yl-1H-imidazol-2-yl)benzamide] results in increased expression of ZFP36 mRNA (PMID 27188386)
- [NOG protein co-treated with p-Chloromercuribenzoic Acid co-treated with dorsomorphin co-treated with 4-(5-benzo(1,3)dioxol-5-yl-4-pyridin-2-yl-1H-imidazol-2-yl)benzamide] results in increased expression of ZNF750 mRNA (PMID 27188386)
- [NOG protein co-treated with Phenylmercuric Acetate co-treated with dorsomorphin co-treated with 4-(5-benzo(1,3)dioxol-5-yl-4-pyridin-2-yl-1H-imidazol-2-yl)benzamide] affects the expression of SHC3 mRNA (PMID 27188386)
- [NOG protein co-treated with Phenylmercuric Acetate co-treated with dorsomorphin co-treated with 4-(5-benzo(1,3)dioxol-5-yl-4-pyridin-2-yl-1H-imidazol-2-yl)benzamide] results in decreased expression of NOS1 mRNA (PMID 27188386)
- [NOG protein co-treated with Phenylmercuric Acetate co-treated with dorsomorphin co-treated with 4-(5-benzo(1,3)dioxol-5-yl-4-pyridin-2-yl-1H-imidazol-2-yl)benzamide] results in decreased expression of NPAS4 mRNA (PMID 27188386)
- [NOG protein co-treated with Phenylmercuric Acetate co-treated with dorsomorphin co-treated with 4-(5-benzo(1,3)dioxol-5-yl-4-pyridin-2-yl-1H-imidazol-2-yl)benzamide] results in decreased expression of NPRL3 mRNA (PMID 27188386)
- [NOG protein co-treated with Phenylmercuric Acetate co-treated with dorsomorphin co-treated with 4-(5-benzo(1,3)dioxol-5-yl-4-pyridin-2-yl-1H-imidazol-2-yl)benzamide] results in decreased expression of NPTX1 mRNA (PMID 27188386)
- [NOG protein co-treated with Phenylmercuric Acetate co-treated with dorsomorphin co-treated with 4-(5-benzo(1,3)dioxol-5-yl-4-pyridin-2-yl-1H-imidazol-2-yl)benzamide] results in decreased expression of NPTX2 mRNA (PMID 27188386)
- [NOG protein co-treated with Phenylmercuric Acetate co-treated with dorsomorphin co-treated with 4-(5-benzo(1,3)dioxol-5-yl-4-pyridin-2-yl-1H-imidazol-2-yl)benzamide] results in decreased expression of NPTXR mRNA (PMID 27188386)
- [NOG protein co-treated with Phenylmercuric Acetate co-treated with dorsomorphin co-treated with 4-(5-benzo(1,3)dioxol-5-yl-4-pyridin-2-yl-1H-imidazol-2-yl)benzamide] results in decreased expression of NPY1R mRNA (PMID 27188386)
- [NOG protein co-treated with Phenylmercuric Acetate co-treated with dorsomorphin co-treated with 4-(5-benzo(1,3)dioxol-5-yl-4-pyridin-2-yl-1H-imidazol-2-yl)benzamide] results in decreased expression of NPY2R mRNA (PMID 27188386)
- [NOG protein co-treated with Phenylmercuric Acetate co-treated with dorsomorphin co-treated with 4-(5-benzo(1,3)dioxol-5-yl-4-pyridin-2-yl-1H-imidazol-2-yl)benzamide] results in decreased expression of NR2C2 mRNA (PMID 27188386)
- [NOG protein co-treated with Phenylmercuric Acetate co-treated with dorsomorphin co-treated with 4-(5-benzo(1,3)dioxol-5-yl-4-pyridin-2-yl-1H-imidazol-2-yl)benzamide] results in decreased expression of NRARP mRNA (PMID 27188386)
- [NOG protein co-treated with Phenylmercuric Acetate co-treated with dorsomorphin co-treated with 4-(5-benzo(1,3)dioxol-5-yl-4-pyridin-2-yl-1H-imidazol-2-yl)benzamide] results in decreased expression of NRG1 mRNA (PMID 27188386)
- [NOG protein co-treated with Phenylmercuric Acetate co-treated with dorsomorphin co-treated with 4-(5-benzo(1,3)dioxol-5-yl-4-pyridin-2-yl-1H-imidazol-2-yl)benzamide] results in decreased expression of NRG3 mRNA (PMID 27188386)
- [NOG protein co-treated with Phenylmercuric Acetate co-treated with dorsomorphin co-treated with 4-(5-benzo(1,3)dioxol-5-yl-4-pyridin-2-yl-1H-imidazol-2-yl)benzamide] results in decreased expression of NRIP3 mRNA (PMID 27188386)
- [NOG protein co-treated with Phenylmercuric Acetate co-treated with dorsomorphin co-treated with 4-(5-benzo(1,3)dioxol-5-yl-4-pyridin-2-yl-1H-imidazol-2-yl)benzamide] results in decreased expression of NRTN mRNA (PMID 27188386)
- [NOG protein co-treated with Phenylmercuric Acetate co-treated with dorsomorphin co-treated with 4-(5-benzo(1,3)dioxol-5-yl-4-pyridin-2-yl-1H-imidazol-2-yl)benzamide] results in decreased expression of NRXN1 mRNA (PMID 27188386)
- [NOG protein co-treated with Phenylmercuric Acetate co-treated with dorsomorphin co-treated with 4-(5-benzo(1,3)dioxol-5-yl-4-pyridin-2-yl-1H-imidazol-2-yl)benzamide] results in decreased expression of NRXN2 mRNA (PMID 27188386)
- [NOG protein co-treated with Phenylmercuric Acetate co-treated with dorsomorphin co-treated with 4-(5-benzo(1,3)dioxol-5-yl-4-pyridin-2-yl-1H-imidazol-2-yl)benzamide] results in decreased expression of NSD2 mRNA (PMID 27188386)
- [NOG protein co-treated with Phenylmercuric Acetate co-treated with dorsomorphin co-treated with 4-(5-benzo(1,3)dioxol-5-yl-4-pyridin-2-yl-1H-imidazol-2-yl)benzamide] results in decreased expression of NSL1 mRNA (PMID 27188386)
- [NOG protein co-treated with Phenylmercuric Acetate co-treated with dorsomorphin co-treated with 4-(5-benzo(1,3)dioxol-5-yl-4-pyridin-2-yl-1H-imidazol-2-yl)benzamide] results in decreased expression of NT5DC2 mRNA (PMID 27188386)
- [NOG protein co-treated with Phenylmercuric Acetate co-treated with dorsomorphin co-treated with 4-(5-benzo(1,3)dioxol-5-yl-4-pyridin-2-yl-1H-imidazol-2-yl)benzamide] results in decreased expression of NUCKS1 mRNA (PMID 27188386)
- [NOG protein co-treated with Phenylmercuric Acetate co-treated with dorsomorphin co-treated with 4-(5-benzo(1,3)dioxol-5-yl-4-pyridin-2-yl-1H-imidazol-2-yl)benzamide] results in decreased expression of NUFIP1 mRNA (PMID 27188386)
- [NOG protein co-treated with Phenylmercuric Acetate co-treated with dorsomorphin co-treated with 4-(5-benzo(1,3)dioxol-5-yl-4-pyridin-2-yl-1H-imidazol-2-yl)benzamide] results in decreased expression of NUP210 mRNA (PMID 27188386)
- [NOG protein co-treated with Phenylmercuric Acetate co-treated with dorsomorphin co-treated with 4-(5-benzo(1,3)dioxol-5-yl-4-pyridin-2-yl-1H-imidazol-2-yl)benzamide] results in decreased expression of NUSAP1 mRNA (PMID 27188386)
- [NOG protein co-treated with Phenylmercuric Acetate co-treated with dorsomorphin co-treated with 4-(5-benzo(1,3)dioxol-5-yl-4-pyridin-2-yl-1H-imidazol-2-yl)benzamide] results in decreased expression of NYNRIN mRNA (PMID 27188386)
- [NOG protein co-treated with Phenylmercuric Acetate co-treated with dorsomorphin co-treated with 4-(5-benzo(1,3)dioxol-5-yl-4-pyridin-2-yl-1H-imidazol-2-yl)benzamide] results in decreased expression of ODAD2 mRNA (PMID 27188386)
- [NOG protein co-treated with Phenylmercuric Acetate co-treated with dorsomorphin co-treated with 4-(5-benzo(1,3)dioxol-5-yl-4-pyridin-2-yl-1H-imidazol-2-yl)benzamide] results in decreased expression of ODAD4 mRNA (PMID 27188386)
- [NOG protein co-treated with Phenylmercuric Acetate co-treated with dorsomorphin co-treated with 4-(5-benzo(1,3)dioxol-5-yl-4-pyridin-2-yl-1H-imidazol-2-yl)benzamide] results in decreased expression of OLA1 mRNA (PMID 27188386)
- [NOG protein co-treated with Phenylmercuric Acetate co-treated with dorsomorphin co-treated with 4-(5-benzo(1,3)dioxol-5-yl-4-pyridin-2-yl-1H-imidazol-2-yl)benzamide] results in decreased expression of OLFM1 mRNA (PMID 27188386)
- [NOG protein co-treated with Phenylmercuric Acetate co-treated with dorsomorphin co-treated with 4-(5-benzo(1,3)dioxol-5-yl-4-pyridin-2-yl-1H-imidazol-2-yl)benzamide] results in decreased expression of OLMALINC mRNA (PMID 27188386)
- [NOG protein co-treated with Phenylmercuric Acetate co-treated with dorsomorphin co-treated with 4-(5-benzo(1,3)dioxol-5-yl-4-pyridin-2-yl-1H-imidazol-2-yl)benzamide] results in decreased expression of OPLAH mRNA (PMID 27188386)
- [NOG protein co-treated with Phenylmercuric Acetate co-treated with dorsomorphin co-treated with 4-(5-benzo(1,3)dioxol-5-yl-4-pyridin-2-yl-1H-imidazol-2-yl)benzamide] results in decreased expression of ORM1 mRNA (PMID 27188386)
- [NOG protein co-treated with Phenylmercuric Acetate co-treated with dorsomorphin co-treated with 4-(5-benzo(1,3)dioxol-5-yl-4-pyridin-2-yl-1H-imidazol-2-yl)benzamide] results in decreased expression of OSBPL6 mRNA (PMID 27188386)
- [NOG protein co-treated with Phenylmercuric Acetate co-treated with dorsomorphin co-treated with 4-(5-benzo(1,3)dioxol-5-yl-4-pyridin-2-yl-1H-imidazol-2-yl)benzamide] results in decreased expression of OTUD1 mRNA (PMID 27188386)
- [NOG protein co-treated with Phenylmercuric Acetate co-treated with dorsomorphin co-treated with 4-(5-benzo(1,3)dioxol-5-yl-4-pyridin-2-yl-1H-imidazol-2-yl)benzamide] results in decreased expression of OTX2 mRNA (PMID 27188386)
- [NOG protein co-treated with Phenylmercuric Acetate co-treated with dorsomorphin co-treated with 4-(5-benzo(1,3)dioxol-5-yl-4-pyridin-2-yl-1H-imidazol-2-yl)benzamide] results in decreased expression of OVOS2P mRNA (PMID 27188386)
- [NOG protein co-treated with Phenylmercuric Acetate co-treated with dorsomorphin co-treated with 4-(5-benzo(1,3)dioxol-5-yl-4-pyridin-2-yl-1H-imidazol-2-yl)benzamide] results in decreased expression of PABIR2 mRNA (PMID 27188386)
- [NOG protein co-treated with Phenylmercuric Acetate co-treated with dorsomorphin co-treated with 4-(5-benzo(1,3)dioxol-5-yl-4-pyridin-2-yl-1H-imidazol-2-yl)benzamide] results in decreased expression of PADI3 mRNA (PMID 27188386)
- [NOG protein co-treated with Phenylmercuric Acetate co-treated with dorsomorphin co-treated with 4-(5-benzo(1,3)dioxol-5-yl-4-pyridin-2-yl-1H-imidazol-2-yl)benzamide] results in decreased expression of PAFAH1B1 mRNA (PMID 27188386)
- [NOG protein co-treated with Phenylmercuric Acetate co-treated with dorsomorphin co-treated with 4-(5-benzo(1,3)dioxol-5-yl-4-pyridin-2-yl-1H-imidazol-2-yl)benzamide] results in decreased expression of PAK1 mRNA (PMID 27188386)
- [NOG protein co-treated with Phenylmercuric Acetate co-treated with dorsomorphin co-treated with 4-(5-benzo(1,3)dioxol-5-yl-4-pyridin-2-yl-1H-imidazol-2-yl)benzamide] results in decreased expression of PAK3 mRNA (PMID 27188386)
- [NOG protein co-treated with Phenylmercuric Acetate co-treated with dorsomorphin co-treated with 4-(5-benzo(1,3)dioxol-5-yl-4-pyridin-2-yl-1H-imidazol-2-yl)benzamide] results in decreased expression of PAK5 mRNA (PMID 27188386)
- [NOG protein co-treated with Phenylmercuric Acetate co-treated with dorsomorphin co-treated with 4-(5-benzo(1,3)dioxol-5-yl-4-pyridin-2-yl-1H-imidazol-2-yl)benzamide] results in decreased expression of PALD1 mRNA (PMID 27188386)
- [NOG protein co-treated with Phenylmercuric Acetate co-treated with dorsomorphin co-treated with 4-(5-benzo(1,3)dioxol-5-yl-4-pyridin-2-yl-1H-imidazol-2-yl)benzamide] results in decreased expression of PAMR1 mRNA (PMID 27188386)
- [NOG protein co-treated with Phenylmercuric Acetate co-treated with dorsomorphin co-treated with 4-(5-benzo(1,3)dioxol-5-yl-4-pyridin-2-yl-1H-imidazol-2-yl)benzamide] results in decreased expression of PAN2 mRNA (PMID 27188386)
- [NOG protein co-treated with Phenylmercuric Acetate co-treated with dorsomorphin co-treated with 4-(5-benzo(1,3)dioxol-5-yl-4-pyridin-2-yl-1H-imidazol-2-yl)benzamide] results in decreased expression of PAPLN mRNA (PMID 27188386)
- [NOG protein co-treated with Phenylmercuric Acetate co-treated with dorsomorphin co-treated with 4-(5-benzo(1,3)dioxol-5-yl-4-pyridin-2-yl-1H-imidazol-2-yl)benzamide] results in decreased expression of PAPOLG mRNA (PMID 27188386)
- [NOG protein co-treated with Phenylmercuric Acetate co-treated with dorsomorphin co-treated with 4-(5-benzo(1,3)dioxol-5-yl-4-pyridin-2-yl-1H-imidazol-2-yl)benzamide] results in decreased expression of PAPSS2 mRNA (PMID 27188386)
- [NOG protein co-treated with Phenylmercuric Acetate co-treated with dorsomorphin co-treated with 4-(5-benzo(1,3)dioxol-5-yl-4-pyridin-2-yl-1H-imidazol-2-yl)benzamide] results in decreased expression of PAQR8 mRNA (PMID 27188386)
- [NOG protein co-treated with Phenylmercuric Acetate co-treated with dorsomorphin co-treated with 4-(5-benzo(1,3)dioxol-5-yl-4-pyridin-2-yl-1H-imidazol-2-yl)benzamide] results in decreased expression of PAQR9 mRNA (PMID 27188386)
- [NOG protein co-treated with Phenylmercuric Acetate co-treated with dorsomorphin co-treated with 4-(5-benzo(1,3)dioxol-5-yl-4-pyridin-2-yl-1H-imidazol-2-yl)benzamide] results in decreased expression of PARP16 mRNA (PMID 27188386)
- [NOG protein co-treated with Phenylmercuric Acetate co-treated with dorsomorphin co-treated with 4-(5-benzo(1,3)dioxol-5-yl-4-pyridin-2-yl-1H-imidazol-2-yl)benzamide] results in decreased expression of PASK mRNA (PMID 27188386)
- [NOG protein co-treated with Phenylmercuric Acetate co-treated with dorsomorphin co-treated with 4-(5-benzo(1,3)dioxol-5-yl-4-pyridin-2-yl-1H-imidazol-2-yl)benzamide] results in decreased expression of PAX6 mRNA (PMID 27188386)
- [NOG protein co-treated with Phenylmercuric Acetate co-treated with dorsomorphin co-treated with 4-(5-benzo(1,3)dioxol-5-yl-4-pyridin-2-yl-1H-imidazol-2-yl)benzamide] results in decreased expression of PAXIP1-DT mRNA (PMID 27188386)
- [NOG protein co-treated with Phenylmercuric Acetate co-treated with dorsomorphin co-treated with 4-(5-benzo(1,3)dioxol-5-yl-4-pyridin-2-yl-1H-imidazol-2-yl)benzamide] results in decreased expression of PBX1 mRNA (PMID 27188386)
- [NOG protein co-treated with Phenylmercuric Acetate co-treated with dorsomorphin co-treated with 4-(5-benzo(1,3)dioxol-5-yl-4-pyridin-2-yl-1H-imidazol-2-yl)benzamide] results in decreased expression of PCAT7 mRNA (PMID 27188386)
- [NOG protein co-treated with Phenylmercuric Acetate co-treated with dorsomorphin co-treated with 4-(5-benzo(1,3)dioxol-5-yl-4-pyridin-2-yl-1H-imidazol-2-yl)benzamide] results in decreased expression of PCDH18 mRNA (PMID 27188386)
- [NOG protein co-treated with Phenylmercuric Acetate co-treated with dorsomorphin co-treated with 4-(5-benzo(1,3)dioxol-5-yl-4-pyridin-2-yl-1H-imidazol-2-yl)benzamide] results in decreased expression of PCGF2 mRNA (PMID 27188386)
- [NOG protein co-treated with Phenylmercuric Acetate co-treated with dorsomorphin co-treated with 4-(5-benzo(1,3)dioxol-5-yl-4-pyridin-2-yl-1H-imidazol-2-yl)benzamide] results in decreased expression of PCM1 mRNA (PMID 27188386)
- [NOG protein co-treated with Phenylmercuric Acetate co-treated with dorsomorphin co-treated with 4-(5-benzo(1,3)dioxol-5-yl-4-pyridin-2-yl-1H-imidazol-2-yl)benzamide] results in decreased expression of PCMTD1 mRNA (PMID 27188386)
- [NOG protein co-treated with Phenylmercuric Acetate co-treated with dorsomorphin co-treated with 4-(5-benzo(1,3)dioxol-5-yl-4-pyridin-2-yl-1H-imidazol-2-yl)benzamide] results in decreased expression of PCOLCE2 mRNA (PMID 27188386)
- [NOG protein co-treated with Phenylmercuric Acetate co-treated with dorsomorphin co-treated with 4-(5-benzo(1,3)dioxol-5-yl-4-pyridin-2-yl-1H-imidazol-2-yl)benzamide] results in decreased expression of PCSK1 mRNA (PMID 27188386)
- [NOG protein co-treated with Phenylmercuric Acetate co-treated with dorsomorphin co-treated with 4-(5-benzo(1,3)dioxol-5-yl-4-pyridin-2-yl-1H-imidazol-2-yl)benzamide] results in decreased expression of PCSK9 mRNA (PMID 27188386)
- [NOG protein co-treated with Phenylmercuric Acetate co-treated with dorsomorphin co-treated with 4-(5-benzo(1,3)dioxol-5-yl-4-pyridin-2-yl-1H-imidazol-2-yl)benzamide] results in decreased expression of PCYT1B mRNA (PMID 27188386)
- [NOG protein co-treated with Phenylmercuric Acetate co-treated with dorsomorphin co-treated with 4-(5-benzo(1,3)dioxol-5-yl-4-pyridin-2-yl-1H-imidazol-2-yl)benzamide] results in decreased expression of PDCD7 mRNA (PMID 27188386)
- [NOG protein co-treated with Phenylmercuric Acetate co-treated with dorsomorphin co-treated with 4-(5-benzo(1,3)dioxol-5-yl-4-pyridin-2-yl-1H-imidazol-2-yl)benzamide] results in decreased expression of PDE10A mRNA (PMID 27188386)
- [NOG protein co-treated with Phenylmercuric Acetate co-treated with dorsomorphin co-treated with 4-(5-benzo(1,3)dioxol-5-yl-4-pyridin-2-yl-1H-imidazol-2-yl)benzamide] results in decreased expression of PDE5A mRNA (PMID 27188386)
- [NOG protein co-treated with Phenylmercuric Acetate co-treated with dorsomorphin co-treated with 4-(5-benzo(1,3)dioxol-5-yl-4-pyridin-2-yl-1H-imidazol-2-yl)benzamide] results in decreased expression of PDE6B mRNA (PMID 27188386)
- [NOG protein co-treated with Phenylmercuric Acetate co-treated with dorsomorphin co-treated with 4-(5-benzo(1,3)dioxol-5-yl-4-pyridin-2-yl-1H-imidazol-2-yl)benzamide] results in decreased expression of PDE7A mRNA (PMID 27188386)
- [NOG protein co-treated with Phenylmercuric Acetate co-treated with dorsomorphin co-treated with 4-(5-benzo(1,3)dioxol-5-yl-4-pyridin-2-yl-1H-imidazol-2-yl)benzamide] results in decreased expression of PDE9A mRNA (PMID 27188386)
- [NOG protein co-treated with Phenylmercuric Acetate co-treated with dorsomorphin co-treated with 4-(5-benzo(1,3)dioxol-5-yl-4-pyridin-2-yl-1H-imidazol-2-yl)benzamide] results in decreased expression of PDK1 mRNA (PMID 27188386)
- [NOG protein co-treated with Phenylmercuric Acetate co-treated with dorsomorphin co-treated with 4-(5-benzo(1,3)dioxol-5-yl-4-pyridin-2-yl-1H-imidazol-2-yl)benzamide] results in decreased expression of PDK3 mRNA (PMID 27188386)
- [NOG protein co-treated with Phenylmercuric Acetate co-treated with dorsomorphin co-treated with 4-(5-benzo(1,3)dioxol-5-yl-4-pyridin-2-yl-1H-imidazol-2-yl)benzamide] results in decreased expression of PDS5A mRNA (PMID 27188386)
- [NOG protein co-treated with Phenylmercuric Acetate co-treated with dorsomorphin co-treated with 4-(5-benzo(1,3)dioxol-5-yl-4-pyridin-2-yl-1H-imidazol-2-yl)benzamide] results in decreased expression of PER2 mRNA (PMID 27188386)
- [NOG protein co-treated with Phenylmercuric Acetate co-treated with dorsomorphin co-treated with 4-(5-benzo(1,3)dioxol-5-yl-4-pyridin-2-yl-1H-imidazol-2-yl)benzamide] results in decreased expression of PER3 mRNA (PMID 27188386)
- [NOG protein co-treated with Phenylmercuric Acetate co-treated with dorsomorphin co-treated with 4-(5-benzo(1,3)dioxol-5-yl-4-pyridin-2-yl-1H-imidazol-2-yl)benzamide] results in decreased expression of PEX2 mRNA (PMID 27188386)
- [NOG protein co-treated with Phenylmercuric Acetate co-treated with dorsomorphin co-treated with 4-(5-benzo(1,3)dioxol-5-yl-4-pyridin-2-yl-1H-imidazol-2-yl)benzamide] results in decreased expression of PGAP1 mRNA (PMID 27188386)
- [NOG protein co-treated with Phenylmercuric Acetate co-treated with dorsomorphin co-treated with 4-(5-benzo(1,3)dioxol-5-yl-4-pyridin-2-yl-1H-imidazol-2-yl)benzamide] results in decreased expression of PHTF2 mRNA (PMID 27188386)
- [NOG protein co-treated with Phenylmercuric Acetate co-treated with dorsomorphin co-treated with 4-(5-benzo(1,3)dioxol-5-yl-4-pyridin-2-yl-1H-imidazol-2-yl)benzamide] results in decreased expression of PHYHIP mRNA (PMID 27188386)
- [NOG protein co-treated with Phenylmercuric Acetate co-treated with dorsomorphin co-treated with 4-(5-benzo(1,3)dioxol-5-yl-4-pyridin-2-yl-1H-imidazol-2-yl)benzamide] results in decreased expression of PHYH mRNA (PMID 27188386)
- [NOG protein co-treated with Phenylmercuric Acetate co-treated with dorsomorphin co-treated with 4-(5-benzo(1,3)dioxol-5-yl-4-pyridin-2-yl-1H-imidazol-2-yl)benzamide] results in decreased expression of PIERCE1 mRNA (PMID 27188386)
- [NOG protein co-treated with Phenylmercuric Acetate co-treated with dorsomorphin co-treated with 4-(5-benzo(1,3)dioxol-5-yl-4-pyridin-2-yl-1H-imidazol-2-yl)benzamide] results in decreased expression of PIERCE2 mRNA (PMID 27188386)
- [NOG protein co-treated with Phenylmercuric Acetate co-treated with dorsomorphin co-treated with 4-(5-benzo(1,3)dioxol-5-yl-4-pyridin-2-yl-1H-imidazol-2-yl)benzamide] results in decreased expression of PIF1 mRNA (PMID 27188386)
- [NOG protein co-treated with Phenylmercuric Acetate co-treated with dorsomorphin co-treated with 4-(5-benzo(1,3)dioxol-5-yl-4-pyridin-2-yl-1H-imidazol-2-yl)benzamide] results in decreased expression of PIK3AP1 mRNA (PMID 27188386)
- [NOG protein co-treated with Phenylmercuric Acetate co-treated with dorsomorphin co-treated with 4-(5-benzo(1,3)dioxol-5-yl-4-pyridin-2-yl-1H-imidazol-2-yl)benzamide] results in decreased expression of PIK3R5 mRNA (PMID 27188386)
- [NOG protein co-treated with Phenylmercuric Acetate co-treated with dorsomorphin co-treated with 4-(5-benzo(1,3)dioxol-5-yl-4-pyridin-2-yl-1H-imidazol-2-yl)benzamide] results in decreased expression of PIMREG mRNA (PMID 27188386)
- [NOG protein co-treated with Phenylmercuric Acetate co-treated with dorsomorphin co-treated with 4-(5-benzo(1,3)dioxol-5-yl-4-pyridin-2-yl-1H-imidazol-2-yl)benzamide] results in decreased expression of PINLYP mRNA (PMID 27188386)
- [NOG protein co-treated with Phenylmercuric Acetate co-treated with dorsomorphin co-treated with 4-(5-benzo(1,3)dioxol-5-yl-4-pyridin-2-yl-1H-imidazol-2-yl)benzamide] results in decreased expression of PIP4K2A mRNA (PMID 27188386)
- [NOG protein co-treated with Phenylmercuric Acetate co-treated with dorsomorphin co-treated with 4-(5-benzo(1,3)dioxol-5-yl-4-pyridin-2-yl-1H-imidazol-2-yl)benzamide] results in decreased expression of PIPOX mRNA (PMID 27188386)
- [NOG protein co-treated with Phenylmercuric Acetate co-treated with dorsomorphin co-treated with 4-(5-benzo(1,3)dioxol-5-yl-4-pyridin-2-yl-1H-imidazol-2-yl)benzamide] results in decreased expression of PITPNM3 mRNA (PMID 27188386)
- [NOG protein co-treated with Phenylmercuric Acetate co-treated with dorsomorphin co-treated with 4-(5-benzo(1,3)dioxol-5-yl-4-pyridin-2-yl-1H-imidazol-2-yl)benzamide] results in decreased expression of PKDCC mRNA (PMID 27188386)
- [NOG protein co-treated with Phenylmercuric Acetate co-treated with dorsomorphin co-treated with 4-(5-benzo(1,3)dioxol-5-yl-4-pyridin-2-yl-1H-imidazol-2-yl)benzamide] results in decreased expression of PLAG1 mRNA (PMID 27188386)
- [NOG protein co-treated with Phenylmercuric Acetate co-treated with dorsomorphin co-treated with 4-(5-benzo(1,3)dioxol-5-yl-4-pyridin-2-yl-1H-imidazol-2-yl)benzamide] results in decreased expression of PLCL2 mRNA (PMID 27188386)
- [NOG protein co-treated with Phenylmercuric Acetate co-treated with dorsomorphin co-treated with 4-(5-benzo(1,3)dioxol-5-yl-4-pyridin-2-yl-1H-imidazol-2-yl)benzamide] results in decreased expression of PLEKHB1 mRNA (PMID 27188386)
- [NOG protein co-treated with Phenylmercuric Acetate co-treated with dorsomorphin co-treated with 4-(5-benzo(1,3)dioxol-5-yl-4-pyridin-2-yl-1H-imidazol-2-yl)benzamide] results in decreased expression of PLEKHG4 mRNA (PMID 27188386)
- [NOG protein co-treated with Phenylmercuric Acetate co-treated with dorsomorphin co-treated with 4-(5-benzo(1,3)dioxol-5-yl-4-pyridin-2-yl-1H-imidazol-2-yl)benzamide] results in decreased expression of PLEKHH2 mRNA (PMID 27188386)
- [NOG protein co-treated with Phenylmercuric Acetate co-treated with dorsomorphin co-treated with 4-(5-benzo(1,3)dioxol-5-yl-4-pyridin-2-yl-1H-imidazol-2-yl)benzamide] results in decreased expression of PLEKHM3 mRNA (PMID 27188386)
